Reaction: Dodecanoate + CHIL1 <-> Enzyme-ligand complex (SABIO-RK)

Humulus lupulus: enzyme, CHIL1 (A0A2U7XUH7). Source: Noncatalytic chalcone isomerase-fold proteins in Humulus lupulus are auxiliary components in prenylated flavonoid biosynthesis (PMID 29760092).
  CHIL1 + Dodecanoate => Enzyme-ligand complex; tissue glandular trichome